GCGR
Type: protein
Organism: Homo sapiens
Identifier: P47871
Protein name: Glucagon receptor

Curated causal relations that act on it:
1. GCG (Pro-glucagon) up-regulates GCGR by binding.
  Evidence (PMID 22863277; Homo sapiens, HEK-293 cell): In contrast, stimulation of gs-coupled receptors by glucagon or epinephrine activates lats1/2 kinase activity, thereby inhibiting yap function.
  Evidence (PMID 12529935; Homo sapiens): Mutation of a highly conserved d64 residue in the n-terminal portion of the rat glucagon receptor completely eliminates glucagon binding. This residue corresponds to a mutated asp residue at amino acid 60 in the growth hormone releasing hormone receptor that gives rise to the little mouse phenotype (lin et al.1993). Antisera directed against amino acid sequences 126_137 of the n-terminal region, and agai residues 206_219 of the first extracellular loop block [125i]-glucagon binding and interfere with glucagon-induced adenylyl cyclase generation in rat liver membranes.